MNXR149691: UDP-D-xylose:flavonol-3-O-glycoside 2''-O-beta-D-xylosyltransferase

Reaction: UDP + H(+) + Quercetin 3-(2G-xylosylrutinoside) = UDP-alpha-D-xylose + rutin
Mass and charge balanced.
Compounds:
- UDP (MNXM1102128; chebi:58223), C9H11N2O12P2, charge -3, SMILES O=C1C=CN([C@@H]2O[C@H](COP(=O)([O-])OP(=O)([O-])[O-])[C@@H](O)[C@H]2O)C(=O)N1
- H(+) (MNXM1; mnx:PROTON), H, charge 1, SMILES [H+]
- Quercetin 3-(2G-xylosylrutinoside) (MNXM740336; keggC:C10175), C32H38O20, charge 0, SMILES C[C@@H]1O[C@@H](OC[C@H]2O[C@@H](OC3=C(C4=CC(O)=C(O)C=C4)OC4=CC(O)=CC(O)=C4C3=O)[C@H](O[C@@H]3OC[C@@H](O)[C@H](O)[C@H]3O)[C@@H](O)[C@@H]2O)[C@H](O)[C@H](O)[C@H]1O
- UDP-alpha-D-xylose (MNXM1363954; chebi:57632), C14H20N2O16P2, charge -2, SMILES O=C1C=CN([C@@H]2O[C@H](COP(=O)([O-])OP(=O)([O-])O[C@H]3OC[C@@H](O)[C@H](O)[C@H]3O)[C@@H](O)[C@H]2O)C(=O)N1
- rutin (MNXM738596; chebi:28527), C27H30O16, charge 0, SMILES C[C@@H]1O[C@@H](OC[C@H]2O[C@@H](OC3=C(C4=CC(O)=C(O)C=C4)OC4=C(C3=O)C(O)=CC(O)=C4)[C@H](O)[C@@H](O)[C@@H]2O)[C@H](O)[C@H](O)[C@H]1O
EC numbers: 2.4.2.35 (flavonol-3-O-glycoside xylosyltransferase)

The same reaction in each source database:
- KEGG R06811 (UDP-D-xylose:flavonol-3-O-glycoside 2''-O-beta-D-xylosyltransferase): Rutin + UDP-D-xylose <=> Quercetin 3-(2G-xylosylrutinoside) + UDP
- ModelSEED rxn04626 (UDP-D-xylose:flavonol-3-O-glycoside 2''-O-beta-D-xylosyltransferase; R06811): UDP-xylose + Rutin = UDP + Quercetin 3-(2G-xylosylrutinoside)
